Automatic matches of the figure's words to Homo sapiens gene names (unchecked): USP14, ATG7, ATG12, TRAF6, NEDD4, ATG5, ATG10, NBR1, TAX1BP1, OPTN, ATG3

Caption: A Schematic of the ubiquitination cascade and opposing deubiquitination. During ubiquitination, ubiquitin is first attached to an E1 ubiquitin activating enzyme in an ATP-dependent manner before being transferred to an E2 ubiquitin conjugating enzyme. The Ub~E2 conjugate is then recognised by an E3 ubiquitin ligase, and ubiquitin is then transferred either directly to a substrate (for RING family E3 ubiquitin ligases) or first attached to the E3 ubiquitin ligase before being transferred to the substrate (for HECT and RBR family E3 ubiquitin ligases). The reverse reaction, deubiquitination, is catalysed by the deubiquitinating enzymes (DUBs) which remove ubiquitin from ubiquitinated substrates. B Ubiquitin–proteasome system. Ubiquitination of substrates can target proteins directly, or via ubiquitin-binding shuttle proteins such as UBQLN2, to the proteasome for proteolysis. Deubiquitination at the proteasome by proteasome-associated DUBs (USP14, UCH37) can rescue substrates from degradation. C Autophagy–lysosomal pathway. Specific E3 ligases ubiquitinate protein aggregates (e.g. CHIP, NEDD4, TRAF6), or damaged organelles (e.g. Parkin), to recruit autophagy receptors (e.g. p62, Neighbour of BRCA1 gene 1 (NBR1), OPTN, NDP52, TAX1BP1) that can simultaneously bind ubiquitin and Atg8-like proteins (LC3s). The Atg proteins catalyse the conjugation of the lipid phosphatidylethanolamine (PE) to LC3s and mediate the expansion of the autophagophore. D Non-degradative ubiquitin signalling. Ubiquitination can influence multiple pathways through degradative mechanisms or through non-degradative mechanisms. Non-proteolytic roles of ubiquitin often involve atypical chain linkage types.
Paper: Ubiquitin signalling in neurodegeneration: mechanisms and therapeutic opportunities. Marlene F. Schmidt, et al. Cell Death Differ. 2021 Feb;28(2):570-590. PMC7862249, F1
Pathway figure: Ubiquitin signalling in neurodegeneration: mechanisms and therapeutic opportunities
